Organism: Homo sapiens
Assembly: Heterodimer

Components:
- PSMG4 (Proteasome assembly chaperone 4, UniProt Q5JS54), 1 copy
- PSMG3 (Proteasome assembly chaperone 3, UniProt Q9BT73), 1 copy

Evidence: physical interaction evidence used in manual assertion (ECO:0000353); intact:EBI-24605588
References: PMID 35451017, PMID 30133132

Complex: PSMG3-PSMG4 proteasomal chaperone complex
Complex Portal accession: CPX-8174
Also called: PAC1-PAC2 chaperone complex

Chaperone complex with a role in the early stage assembly of the 26S proteasome (CPX-2262). Binds to the alpha-subunits before alpha-rings are complete, functioning as a scaffold for alpha-ring assembly and preventing unregulated aggregation of alpha-ring intermediates. The complex binds to the underside of the alpha-ring where the beta-subunits will later assemble.

Gene Ontology: chaperone complex (GO:0101031); proteasome core complex assembly (GO:0080129); proteasome binding (GO:0070628)